L-isoleucine biosynthesis in Buchnera aphidicola subsp. Melaphis rhois

Class: Amino-acid biosynthesis

Sub-pathway: L-isoleucine from 2-oxobutanoate
Step 2 of 4: Ketol-acid reductoisomerase (NADP(+)), gene ilvC, UniProt Q9RQ47, EC 1.1.1.86
  (2R)-2,3-dihydroxy-3-methylbutanoate + NADP(+) = (2S)-2-acetolactate + NADPH + H(+) [RHEA:22068]
  (2R,3R)-2,3-dihydroxy-3-methylpentanoate + NADP(+) = (S)-2-ethyl-2-hydroxy-3-oxobutanoate + NADPH + H(+) [RHEA:13493]
  Cofactors: Mg(2+)
  Function: Involved in the biosynthesis of branched-chain amino acids (BCAA). Catalyzes an alkyl-migration followed by a ketol-acid reduction of (S)-2-acetolactate (S2AL) to yield (R)-2,3-dihydroxy-isovalerate. In the isomerase reaction, S2AL is rearranged via a Mg-dependent methyl migration to produce 3-hydroxy-3-methyl-2-ketobutyrate (HMKB). In the reductase reaction, this 2-ketoacid undergoes a metal-dependent reduction by NADPH to yield (R)-2,3-dihydroxy-isovalerate.
  Evidence for the pathway: by sequence model
Step 3 of 4: Dihydroxy-acid dehydratase, gene ilvD, UniProt Q9RQ48, EC 4.2.1.9
  (2R)-2,3-dihydroxy-3-methylbutanoate => 3-methyl-2-oxobutanoate + H2O [RHEA:24809]
  (2R,3R)-2,3-dihydroxy-3-methylpentanoate => (S)-3-methyl-2-oxopentanoate + H2O [RHEA:27694]
  Cofactors: [2Fe-2S] cluster, Mg(2+)
  Function: Functions in the biosynthesis of branched-chain amino acids. Catalyzes the dehydration of (2R,3R)-2,3-dihydroxy-3-methylpentanoate (2,3-dihydroxy-3-methylvalerate) into 2-oxo-3-methylpentanoate (2-oxo-3-methylvalerate) and of (2R)-2,3-dihydroxy-3-methylbutanoate (2,3-dihydroxyisovalerate) into 2-oxo-3-methylbutanoate (2-oxoisovalerate), the penultimate precursor to L-isoleucine and L-valine, respectively.
  Evidence for the pathway: by sequence model
